Possible Homo sapiens genes, matched automatically to the figure's text: JAK1, JAK3, RASA1, CDC42, FOXO1, FOXP1, PAK1, GABPA

Caption: Many transcription factors and molecules downstream of TCR control CD127 expression, either by inducing or inhibiting its transcription. In green; transcription factors inducing CD127 transcription. In red; transcription factors repressing CD127 transcription. TCR signals can also induce formation of lipid rafts, which could recruit and concentrate IL-7R, thereby amplifying its downstream signaling pathway. It is still unclear if IL-7 signaling activates the PI3K signaling pathway in lymphoreplete hosts, but if it were to be true, Foxo1 and Foxp1 could finely regulate CD127 expression downstream of IL-7, allowing a limited IL-7 to support survival of a maximal number of T cells. Whether Gfi-1, GABPα or Ets-1 are are activated downstream of IL-7R or self-pMHC/TCR interactions is still not known, but Gfi-1 expression is induced downstream of strong TCR triggering [, , ].
Paper: IL-7 signaling and CD127 receptor regulation in the control of T cell homeostasis. Florent Carrette, et al. Semin Immunol. ;24(3):209-217. PMC3367861, Figure 1
Pathway figure: IL-7 signaling and CD127 receptor regulation in the control of T cell homeostasis
